Organism: Homo sapiens
Source: DisGeNet, disease

Members (6):
ICAM1, IL10, IL1B, IL6, SELP, TNF

Category: Pleurisy